DSTN: innate immunity interactions
Curated in InnateDB. Organism: Homo sapiens.

DSTN interacts with ACTB (physical association). two hybrid, PMID 25416956
DSTN interacts with ACTG1 (physical association). two hybrid, PMID 25416956